Caption: Endocrine and pharmacological regulation of penile erection. In corpora cavernosa the effects of testosterone (T) are primarily mediated by its conversion into 5α-dihydrotestosterone (DHT) and its binding to the androgen receptors (ARs), localized within vascular endothelium and smooth muscle cells. The AR is a ligand-activated transcription factor acting on the genome. The genomic action of AR is modulated by a large variety of co-regulators, that fine-tune target gene expression by enhancing or restraining transcription. However, steroids, including androgens, have also membrane receptors responsible for non-genomic actions. The non-genomic T pathway involves the rapid induction of conventional second messenger signal transduction cascades (i.e., activation of protein kinase A, protein kinase C, and MAPK), leading to diverse cellular effects including smooth muscle relaxation, neuromuscular and junctional signal transmission, and neuronal plasticity. Nitric oxide (NO) is released from nitrergic nerve endings and from the endothelium in response to acetylcholine and to the shear stress due to increased blood flow. Subsequently, NO penetrates into smooth muscle cells and binds to soluble guanylate cyclases, which catalyze the conversion of guanosine triphosphate to cyclic guanosine monophosphate (cGMP). cGMP activates protein kinase G which phosphorylates and activates proteins that reduce the intracellular Ca2+ concentration or the sensitivity to Ca2+, decreasing muscular tone. Phosphodiesterase type 5 (PDE5) is the predominant enzyme responsible for cGMP hydrolysis in vascular and trabecular smooth muscle. T regulates PDE5 expression and mediates clinical response to PDE5 inhibitors through a putative androgen response element (ARE) in human PDE5A1 promoter. Many interfering factors in the elderly (i.e., frailty, physical inactivity, and polypharmacy) may directly or indirectly block at multiple site the physiological pathways. Adapted from Aversa et al. (). NOS, nitric oxide synthase; GMP, guanosine monophosphate; GTP, guanosine triphosphate; SSRI, selective serotonin reuptake inhibitors.
Paper: Androgen Deficiency and Phosphodiesterase Type 5 Expression Changes in Aging Male: Therapeutic Implications. Antonio Aversa, et al. Front Endocrinol (Lausanne). 2019;10:225. PMC6499191, Figure 1
Pathway figure: Endocrine and pharmacological regulation of penile erection
